MNXR181802: aldehyde dehydrogenase [NAD(P)+]

Reaction: NADP(+) + (2E,4E,6E)-4-methylocta-2,4,6-trienedial + H2O = 9-oxononanoate + NADPH
Not balanced or not checked.
Compounds:
- NADP(+) (MNXM5; chebi:58349), C21H25N7O17P3, charge -3, SMILES NC(=O)C1=CC=C[N+]([C@@H]2O[C@H](COP(=O)([O-])OP(=O)([O-])OC[C@H]3O[C@@H](N4C=NC5=C4N=CN=C5N)[C@H](OP(=O)([O-])[O-])[C@@H]3O)[C@@H](O)[C@H]2O)=C1
- (2E,4E,6E)-4-methylocta-2,4,6-trienedial (MNXM6111; chebi:53176), C9H10O2, charge 0, SMILES CC(/C=C/C=O)=C\C=C\C=O
- H2O (WATER; mnx:WATER), H2O, charge 0, SMILES [H]O[H]
- 9-oxononanoate (MNXM6989; chebi:77812), C9H15O3, charge -1, SMILES O=CCCCCCCCC(=O)[O-]
- NADPH (MNXM738702; chebi:57783), C21H26N7O17P3, charge -4, SMILES NC(=O)C1=CN([C@@H]2O[C@H](COP(=O)([O-])OP(=O)([O-])OC[C@H]3O[C@@H](N4C=NC5=C4N=CN=C5N)[C@H](OP(=O)([O-])[O-])[C@@H]3O)[C@@H](O)[C@H]2O)C=CC1
EC numbers: 1.2.1.5 (aldehyde dehydrogenase [NAD(P)(+)])

The same reaction in each source database:
- ModelSEED rxn36485 (aldehyde dehydrogenase [NAD(P)+]; ALDEHYDE-DEHYDROGENASE-NADORNOP+-RXN.c.metaexp.CPD-13370_CPD-8686_NADP_NADPH; ALDH; aldehyde:NAD(P)+ oxidoreductase): H2O + NADP + 4 H+ + (2E,4E,6E)-4-methylocta-2,4,6-trienedial = NADPH + 9-Oxononanoic acid
